Lee2010 - Genome-scale metabolic network of Zymomonas mobilis (iZmobMBEL601) (BioModels MODEL1507180031): Exchange and demand reactions
Organism: Zymomonas mobilis
11 reactions.

Boundary reactions, cell, both ways: CO2; NMN; NAC; GL; DHACT.

Boundary reactions, cell, leaves the system: FORT; LEVAN; SUC; FRU.

Boundary reactions, cell, enters the system: GLC; O2.